Organism: Brucella anthropi (strain ATCC 49188 / DSM 6882 / CCUG 24695 / JCM 21032 / LMG 3331 / NBRC 15819 / NCTC 12168 / Alc 37) (Ochrobactrum anthropi)

Member: Ubiquinone/menaquinone biosynthesis C-methyltransferase UbiE, gene ubiE (Oant_1317), UniProt A6WYI0, EC 2.1.1.163, 2.1.1.201
  a 2-demethylmenaquinol + S-adenosyl-L-methionine = a menaquinol + S-adenosyl-L-homocysteine + H(+) [RHEA:42640]
  a 2-methoxy-6-(all-trans-polyprenyl)benzene-1,4-diol + S-adenosyl-L-methionine = a 5-methoxy-2-methyl-3-(all-trans-polyprenyl)benzene-1,4-diol + S-adenosyl-L-homocysteine + H(+) [RHEA:28286]
  Evidence for the pathway: by sequence model
Member: Ubiquinone biosynthesis O-methyltransferase, gene ubiG (Oant_1033), UniProt A6WXQ0, EC 2.1.1.222, 2.1.1.64
  a 3-demethylubiquinol + S-adenosyl-L-methionine = a ubiquinol + S-adenosyl-L-homocysteine + H(+) [RHEA:44380]
  a 3-(all-trans-polyprenyl)benzene-1,2-diol + S-adenosyl-L-methionine = a 2-methoxy-6-(all-trans-polyprenyl)phenol + S-adenosyl-L-homocysteine + H(+) [RHEA:31411]
  Evidence for the pathway: by sequence model

Pathway: ubiquinone biosynthesis (cofactor biosynthesis) in Brucella anthropi (strain ATCC 49188 / DSM 6882 / CCUG 24695 / JCM 21032 / LMG 3331 / NBRC 15819 / NCTC 12168 / Alc 37) (Ochrobactrum anthropi).
